# Alpha
Organism: Homo sapiens
Source: kinase.com, family

Members (6):
1. ALPK1, ALPK2, ALPK3, EEF2K, TRPM6, TRPM7